Organism: Mus musculus

Ligands in cell-cell communication lists:
Ifnb1 (Interferon beta): listed by Baccin 2020, Cain 2020, CellTalkDB, ConnectomeDB2025, Ding 2016, NicheNet v1, OmniPath ligrecextra, Skelly 2018, Yuzwa 2016; stimulation; Cytokine; secreted ligand; curators' verdict: not expressed; PMID 27572132, 10395669, 17174979, 23872679, 30733680, 11278538, 8181059, 7623815, 23331499
Ifna1 (Interferon alpha-1): listed by Cain 2020, ConnectomeDB2025, Ding 2016, NicheNet v1, OmniPath ligrecextra, Yuzwa 2016; inferred from the human pair; stimulation; PMID 10339405, 11888273, 17174979, 21854986, 21856167, 10984492, 10395669, 11278538, 17001036, 7623815, 11698684, 8969169, 20496919, 8181059, 21819146, 18027911, 23331499
Ifna13 (Interferon alpha-13): listed by Cain 2020, ConnectomeDB2025, OmniPath ligrecextra; inferred from the human pair; stimulation; PMID 21856167, 10984492, 10395669, 10339405, 11278538, 11888273, 17001036, 17174979, 21854986, 7623815, 11698684, 8969169, 20496919, 8181059, 21819146, 18027911, 23331499
Ifna2 (Interferon alpha-2): listed by Cain 2020, Ding 2016, Yuzwa 2016
Ifna4 (Interferon alpha-4): listed by Baccin 2020, Cain 2020, OmniPath ligrecextra; stimulation; Cytokine; secreted ligand; curators' verdict: not expressed; PMID 10984492, 10395669, 10339405, 11278538, 21856167, 11888273, 17001036, 17174979, 21854986, 7623815, 11698684, 8969169, 20496919, 8181059, 21819146, 18027911, 23331499
Ifna6 (Interferon alpha-6): listed by Cain 2020, ConnectomeDB2025, Yuzwa 2016; inferred from the human pair; PMID 21856167, 17174979, 8969169
Ifne (Interferon epsilon): listed by ConnectomeDB2025, NicheNet v1, OmniPath ligrecextra; stimulation; PMID 23449591, 32196115, 22410872
Ifnk (Interferon kappa): listed by ConnectomeDB2025, NicheNet v1, OmniPath ligrecextra; inferred from the human pair; stimulation; PMID 30171073, 23331499, 22410872, 17208301
Ifna15: listed by Baccin 2020, ConnectomeDB2025; inferred from the human pair; Cytokine; secreted ligand; curators' verdict: not expressed; PMID 21856167, 17174979
Ifna16: listed by Baccin 2020, Cain 2020; Cytokine; secreted ligand; curators' verdict: not expressed
Ifna5 (Interferon alpha-5): listed by Cain 2020, Yuzwa 2016
Ifna9 (Interferon alpha-9): listed by ConnectomeDB2025, OmniPath ligrecextra; inferred from the human pair; stimulation; PMID 21856167, 11698684, 17174979, 10984492, 10395669, 10339405, 11278538, 11888273, 17001036, 21854986, 7623815, 8969169, 20496919, 8181059, 21819146, 18027911, 23331499
Il10 (Interleukin-10): listed by NicheNet v1, Yuzwa 2016; predicted
Il22 (Interleukin-22): listed by NicheNet v1, Yuzwa 2016; predicted
B1AYH7: listed by OmniPath ligrecextra; stimulation; PMID 10984492, 10395669, 10339405, 11278538, 21856167, 11888273, 17001036, 17174979, 21854986, 7623815, 11698684, 8969169, 20496919, 8181059, 21819146, 18027911, 23331499
Gm13271: listed by Baccin 2020; Cytokine; secreted ligand; curators' verdict: not expressed; PMID 11278538
IFNW1: listed by Yuzwa 2016
Ifna11 (Interferon alpha-11): listed by OmniPath ligrecextra; stimulation; PMID 10984492, 10395669, 10339405, 11278538, 21856167, 11888273, 17001036, 17174979, 21854986, 7623815, 11698684, 8969169, 20496919, 8181059, 21819146, 18027911, 23331499
Ifna12 (Interferon alpha-12): listed by OmniPath ligrecextra; stimulation; PMID 10984492, 10395669, 10339405, 11278538, 21856167, 11888273, 17001036, 17174979, 21854986, 7623815, 11698684, 8969169, 20496919, 8181059, 21819146, 18027911, 23331499
Ifna14: listed by Cain 2020
Ifna7 (Interferon alpha-7): listed by Cain 2020
Il1f9: listed by LIANA mouse consensus
L7MTU6: listed by OmniPath ligrecextra; stimulation; PMID 10984492, 10395669, 10339405, 11278538, 21856167, 11888273, 17001036, 17174979, 21854986, 7623815, 11698684, 8969169, 20496919, 8181059, 21819146, 18027911, 23331499
Q1WWN2: listed by OmniPath ligrecextra; stimulation; PMID 10984492, 10395669, 10339405, 11278538, 21856167, 11888273, 17001036, 17174979, 21854986, 7623815, 11698684, 8969169, 20496919, 8181059, 21819146, 18027911, 23331499
Q61718: listed by OmniPath ligrecextra; stimulation; PMID 10984492, 10395669, 10339405, 11278538, 21856167, 11888273, 17001036, 17174979, 21854986, 7623815, 11698684, 8969169, 20496919, 8181059, 21819146, 18027911, 23331499
Q810G2: listed by OmniPath ligrecextra; stimulation; PMID 10984492, 10395669, 10339405, 11278538, 21856167, 11888273, 17001036, 17174979, 21854986, 7623815, 11698684, 8969169, 20496919, 8181059, 21819146, 18027911, 23331499
Q810G3: listed by OmniPath ligrecextra; stimulation; PMID 10984492, 10395669, 10339405, 11278538, 21856167, 11888273, 17001036, 17174979, 21854986, 7623815, 11698684, 8969169, 20496919, 8181059, 21819146, 18027911, 23331499
Q810G5: listed by OmniPath ligrecextra; stimulation; PMID 10984492, 10395669, 10339405, 11278538, 21856167, 11888273, 17001036, 17174979, 21854986, 7623815, 11698684, 8969169, 20496919, 8181059, 21819146, 18027911, 23331499
Q810G6: listed by OmniPath ligrecextra; stimulation; PMID 10984492, 10395669, 10339405, 11278538, 21856167, 11888273, 17001036, 17174979, 21854986, 7623815, 11698684, 8969169, 20496919, 8181059, 21819146, 18027911, 23331499

Receptor: Ifnar2
Protein name: Interferon alpha/beta receptor 2